CTF8 (SGD:S000001234)
GO-CAM causal activity model. Organism: Saccharomyces cerevisiae S288C.

Annotated activities:
- CTF8 acts in mitotic sister chromatid cohesion [PMID 17483413]
- CTF8 has no recorded molecular function [GO_REF:0000015]
- CTF8 acts in maintenance of DNA trinucleotide repeats [PMID 21347277]
Other statements:
- CTF8 (part of Ctf18 RFC-like complex) [PMID 11389843]